EC 4.2.3.96: avermitilol synthase (BRENDA)
Reaction: (2E,6E)-farnesyl diphosphate + H2O = avermitilol + diphosphate
Class: Lyases > Carbon-oxygen lyases > Acting on phosphates
Synonyms: SAV 76

Chou, W.K.; Fanizza, I.; Uchiyama, T.; Komatsu, M.; Ikeda, H.; Cane, D.E. Genome mining in Streptomyces avermitilis: cloning and characterization of SAV 76, the synthase for a new sesquiterpene, avermitilol (2010), J. Am. Chem. Soc., 132, 8850-8851.
Organisms: Streptomyces avermitilis, Streptomyces avermitilis SUKA17
Substrates and products: (2E,6E)-farnesyl diphosphate + H2O -> avermitilol + diphosphate (product: avermitilol is the major product (85%), accompanied by germacrene A (1%), germacrene B (5%) and viridiflorol (3%), as well as several unidentified minor sesquiterpene products) [Streptomyces avermitilis, Streptomyces avermitilis SUKA17]
Metals and ions: Mg2+ (required for activity) [Streptomyces avermitilis]
KM: 0.00106 mM for (2E,6E)-farnesyl diphosphate (pH and temperature not specified in the publication) [Streptomyces avermitilis]
kcat: 0.04 s-1 for (2E,6E)-farnesyl diphosphate (pH and temperature not specified in the publication) [Streptomyces avermitilis]
Cloning: expressed in Escherichia coli BL21(DE3) cells [Streptomyces avermitilis]
Purification: Ni-NTA column chromatography [Streptomyces avermitilis]
Names used: SAV 76 [Streptomyces avermitilis]